Relations between molecules in a Homo sapiens pathway from PathBank.
Pathway Commons derived these pairs by rule from the database's reactions. Any PMIDs belong to those reactions, and may not test the pair.

histamine affects HRH1 [PMID 2419744, 11238657, 12147327, 16354729, 18360087, 23333628].
1-phosphatidyl-1D-myo-inositol 4,5-bisphosphate is consumed under control of PLCB1 [PMID 11672421, 11752597, 15219998, 15343367, 17376402].
1-phosphatidyl-1D-myo-inositol 4,5-bisphosphate is used to produce 1D-myo-inositol 1,4,5-trisphosphate [PMID 7486687, 10579907, 11399424, 11672421, 11752597, 13678960 and 5 more]; 1,2-diacyl-sn-glycerol.
PLCB1 controls production of 1D-myo-inositol 1,4,5-trisphosphate [PMID 1319997, 1328213, 1708307, 2558572, 3144974, 7683662 and 35 more]; 1,2-diacyl-sn-glycerol [PMID 1333955, 1374290, 1376928, 1599430, 1644792, 1705565 and 20 more].
ITPR1 controls transport of the chemical calcium(2+) [PMID 1693919, 11413485, 12471263, 15545263, 16920709, 17429043 and 5 more].
Found in complexes with one another: GNAQ, GNB1, GNG2, HRH1 [PMID 7972043, 9238069, 10518015, 15004227, 15782186, 16099817 and 3 more].
GNAQ interacts with PLCB1 [PMID 11753430, 12193606, 16754659].
NFKB1 interacts with PRKCB.

Genes (8): GNAQ, GNB1, GNG2, HRH1, ITPR1, NFKB1, PLCB1, PRKCB
Small molecules (5): 1,2-diacyl-sn-glycerol; 1-phosphatidyl-1D-myo-inositol 4,5-bisphosphate; 1D-myo-inositol 1,4,5-trisphosphate; calcium(2+); histamine

Pathway: Thenalidine H1-Antihistamine Action